Schematic diagram of ergosterol-responsive promoters for controlling the metabolic flux towards erogosterol biosynthesis pathway
Dynamic control of ERG9 expression for improved amorpha-4,11-diene production in Saccharomyces cerevisiae. Jifeng Yuan, et al. Microb Cell Fact. 2015;14:38. PMC4374593, F1

Schematic diagram of ergosterol-responsive promoters for controlling the metabolic flux towards erogosterol biosynthesis pathway. Genes from the mevalonate pathway in S. cerevisiae are shown in blue; heterologous expression of ADS gene is shown in green; and genes from ergosterol biosynthesis pathway are shown in red. The ERG9 expression is put under the control of ergosterol-responsive promoter (PERG) to achieve dynamic control of squalene synthase availability in response to intracellular ergosterol levels. The pathway intermediates IPP, DMAPP and FPP are defined as isopentenyl pyrophosphate, dimethylallyl pyrophosphate and farnesyl diphosphate, respectively.
